A compound

## Properties
- Formula: C94H178N2O25P2
- Exact mass: 1797.2194
- Mol weight: 1798.36

## Classification
- Lipids > SL  Saccharolipids > SL01 Acylaminosugars > SL0106 Hexaacylaminosugars

The compound described above: Diphosphoryl hexaacyl lipid A
KEGG compound C13908

## Cross-references
- PubChem: 854153
- ChEBI: 34724
- LIPIDMAPS: LMSL01060003
- NIKKAJI: J2.787.101A
